Relations between molecules in a Homo sapiens pathway from NCI Pathway Interaction Database.
The pairs below are inferred automatically from reactions and complexes. Any citations are for those, not for the pair itself.

- ADAM10 changes the state of DLL1 [PMID 9244301, 10882063, 10958687, 12354787, 12794186, 16738328 and 5 more]; DTX1 [PMID 12794186]; NOTCH1 [PMID 1831692, 8643690, 9244301, 10882062, 10882063, 11799064 and 9 more].
- Each of APH1A, APH1B, NCSTN, PSENEN changes the state of CTNNB1 [PMID 11266469]; NOTCH1 [PMID 8643690, 9620803, 10206645, 10593990, 10879540, 10882062 and 11 more].
- Each of CSNK1A1, FZD1, LRP6, WNT1 changes the state of DVL1 [PMID 15747065].
- CSNK2A1 changes the state of DVL1 [PMID 7744250, 9192851, 9214626, 10698942, 15747065, 21285348].
- DVL1 changes the state of APC, AXIN1, CTNNB1 [PMID 9312064, 9482734, 10023673, 10421629, 10488109, 12000790 and 12 more]; PPP2R5D [PMID 10421629, 17318175, 17529994, 17569865, 18339531, 19107203 and 4 more].
- FRAT1 changes the state of APC, AXIN1, CTNNB1 [PMID 11955436, 12554650, 15327768].
- HDAC1 changes the state of CREBBP, CTBP1, HNF1A, TLE1, TLE5.
- NKD1 changes the state of FOS, JUN [PMID 11739397, 15757900, 16197369, 16474180]; PPP2R5D.
- NLK changes the state of CREBBP, CTBP1, HNF1A, TLE1, TLE5; CTNNB1 [PMID 12556497, 23256519, 23904219].
- NOTCH1 changes the state of APC, AXIN1, CTNNB1; FOS, JUN [PMID 11739397, 15757900, 16197369, 16474180].
- PPP2R5D changes the state of APC [PMID 9482734, 10421629, 10581160, 10698523, 11707392, 12554650 and 8 more]; AXIN1 [PMID 9482734, 10196136, 10421629, 10581160, 10698523, 12554650 and 8 more]; CTNNB1 [PMID 9482734, 10421629, 10581160, 10698523, 11955436, 12000790 and 6 more].
- PSEN1 changes the state of CTNNB1 [PMID 11266469, 16844947, 21239495]; NOTCH1 [PMID 9620803, 10206645, 10879540, 10882062, 11408475, 12209127 and 9 more].
- WIF1 changes the state of FZD1, LRP6, WNT1 [PMID 11029007, 11357136, 11448771, 12205098, 15084453, 15459103 and 4 more].
- CREBBP controls expression of CCND1 [PMID 16980581]; MYC [PMID 1630819, 3045126, 3677090, 9671459, 9727977, 12150994 and 18 more]; PPARD.
- Each of CTBP1, HNF1A, TLE1, TLE5 controls expression of CCND1, MYC, PPARD.
- CTNNB1 controls expression of CCND1 [PMID 7559524, 9671490, 10201372, 10318916, 10500157, 11243864 and 18 more]; MYC [PMID 1630819, 3045126, 3677090, 9671459, 9727977, 12150994 and 23 more]; PPARD.
- Found in complexes with one another: CREBBP, CTBP1, CTNNB1, HNF1A, TLE1, TLE5 [PMID 15782138].
- Found in complexes with one another: APC, AXIN1, CTNNB1 [PMID 10906131, 11157977, 11818547, 14681455, 16188939, 23169527 and 2 more].
- Found in complexes with one another: BTRC, CTNNB1.
- Found in complexes with one another: CTNNB1, FBXW11.
- Found in complexes with one another: DKK1, KREMEN2, LRP6 [PMID 27524201].
- Found in complexes with one another: DKK2, KREMEN2, LRP6.
- Found in complexes with one another: FZD1, LRP6, WNT1 [PMID 14734786].
- Found in complexes with one another: APH1A, APH1B, NCSTN, PSEN1, PSENEN [PMID 10206645, 12297508, 12740439, 12794186, 14681455, 15274632 and 5 more].
- Found in complexes with one another: DLL1, NOTCH1.
- Found in complexes with one another: DTX1, NOTCH1.
- Found in complexes with one another: DVL1, NOTCH1.
- Found in complexes with one another: NOTCH1, RBPJ [PMID 11390662, 11997524, 12374742, 12913000, 14681455, 15546612 and 3 more].
- Found in complexes with one another: FOS, JUN [PMID 7816143, 8628277, 9334186, 9443941, 9510247, 9732876 and 8 more].

Genes (40): ADAM10, APC, APH1A, APH1B, AXIN1, BTRC, CCND1, CREBBP, CSNK1A1, CSNK2A1, CTBP1, CTNNB1, DKK1, DKK2, DLL1, DTX1, DVL1, FBXW11, FOS, FRAT1, FZD1, HDAC1, HNF1A, JUN, KREMEN2, LRP6, MYC, NCSTN, NKD1, NLK, NOTCH1, PPARD, PPP2R5D, PSEN1, PSENEN, RBPJ, TLE1, TLE5, WIF1, WNT1

Pathway: Presenilin action in Notch and Wnt signaling